# insulin degrading
Organism: Homo sapiens
Source: OmniPath, functional category of intercellular communication
Parent category: cell surface peptidase

Members (1):
1. IDE